Organism: Arabidopsis thaliana (Mouse-ear cress)

Member: Methylesterase 1, gene MES1 (At2g23620), UniProt Q8S8S9, EC 3.1.1.-
  methyl (indol-3-yl)acetate + H2O => (indol-3-yl)acetate + methanol + H(+) [RHEA:32919] PMID:18467465
  methyl (-)-jasmonate + H2O => jasmonate + methanol + H(+) [RHEA:55372] PMID:18467465
  methyl salicylate + H2O => salicylate + methanol + H(+) [RHEA:33611] PMID:18467465
  Regulation: Esterase activity is down-regulated by salicylic acid (SA).
  Function: Methylesterase shown to have carboxylesterase activity, methyl indole-3-acetic acid (MeIAA) esterase activity, methyl salicylate (MeSA) esterase activity and methyl jasmonate (MeJA) esterase activity in vitro. Required to convert methyl salicylate (MeSA) to salicylic acid (SA) as part of the signal transduction pathways that activate systemic acquired resistance in systemic tissue. MeSA is believed to be an inactive form that needs to be demethylated to exert a biological effect.
  Evidence for the pathway: experimental (PMID:18467465)
Member: Methylesterase 10, gene MES10 (At3g50440), UniProt Q8S9K8, EC 3.1.1.-
  methyl (-)-jasmonate + H2O => jasmonate + methanol + H(+) [RHEA:55372] PMID:18467465
  Evidence for the pathway: experimental (PMID:18467465)
Member: pFDCC methylesterase MES16, gene MES16 (At4g16690), UniProt O23512, EC 3.1.1.-
  methyl (indol-3-yl)acetate + H2O => (indol-3-yl)acetate + methanol + H(+) [RHEA:32919] PMID:18467465
  methyl (-)-jasmonate + H2O => jasmonate + methanol + H(+) [RHEA:55372] PMID:18467465
  primary fluorescent dioxobilin-type chlorophyll catabolite + H2O => O13(4)-desmethyl pFDCC + methanol + H(+) [RHEA:67176] PMID:23723324
  Location: Cytoplasm
  Function: Involved in the chlorophyll breakdown by its action in fluorescent chlorophyll catabolites (FCCs) demethylation (PubMed:22147518, PubMed:23723324, PubMed:24302623). Demethylates the C13(2)-carboxymethyl group present at the isocyclic ring of chlorophyll (PubMed:22147518). Uses primary fluorescent dioxobilin-type chlorophyll catabolite (pFDCC) as substrate to produce O13(4)-desmethyl pFDCC (PubMed:23723324, PubMed:24302623). Also able to catalyze pheophorbides in vitro (PubMed:22147518). Methylesterase shown to have carboxylesterase activity, methyl indole-3-acetic acid (MeIAA) esterase activity and methyl jasmonate (MeJA) esterase activity in vitro (PubMed:18467465, PubMed:27109476).
  Evidence for the pathway: experimental (PMID:18467465)
Member: Methylesterase 17, gene MES17 (At3g10870), UniProt Q9SG92, EC 3.1.1.-
  methyl (indol-3-yl)acetate + H2O => (indol-3-yl)acetate + methanol + H(+) [RHEA:32919] PMID:18467465
  Function: Methylesterase that efficiently and specifically hydrolyzes methyl indole-3-acetic acid (MeIAA) to IAA (auxin). MeIAA is believed to be an inactive form of auxin that needs to be demethylated to exert a biological effect.
  Evidence for the pathway: experimental (PMID:18467465)
Member: Methylesterase 18, gene MES18 (At5g58310), UniProt Q9LVL9, EC 3.1.1.-
  methyl (indol-3-yl)acetate + H2O => (indol-3-yl)acetate + methanol + H(+) [RHEA:32919] PMID:18467465
  Function: Methylesterase shown to have methyl indole-3-acetic acid (MeIAA) esterase activity in vitro.
  Evidence for the pathway: experimental (PMID:18467465)
Member: Methylesterase 2, gene MES2 (At2g23600), UniProt O80476, EC 3.1.1.-
  methyl (indol-3-yl)acetate + H2O => (indol-3-yl)acetate + methanol + H(+) [RHEA:32919] PMID:18467465
  methyl (-)-jasmonate + H2O => jasmonate + methanol + H(+) [RHEA:55372] PMID:18467465
  methyl salicylate + H2O => salicylate + methanol + H(+) [RHEA:33611] PMID:18467465
  methyl nicotinate + H2O => nicotinate + methanol + H(+) [RHEA:85503] PMID:30055263
  Regulation: Esterase activity is down-regulated by salicylic acid (SA). Down-regulated by agrochemicals Paraoxon, 3,4-DCl and Profenofos.
  Function: Methylesterase shown to have carboxylesterase activity, methyl indole-3-acetic acid (MeIAA) esterase activity, methyl salicylate (MeSA) esterase activity and methyl jasmonate (MeJA) esterase activity in vitro (PubMed:18467465, PubMed:18643994). Involved in the regulation of nicotinamide adenine dinucleotide (NAD) biosynthesis via the reversible methylation of nicotinate (NA), especially under abiotic stress (PubMed:30055263). Prevents the long-distance transport of MeNA (nicotinate methyl ester), such as the transfer from roots to leaves (PubMed:30055263).
  Evidence for the pathway: experimental (PMID:18467465)
Member: Methylesterase 3, gene MES3 (At2g23610), UniProt O80477, EC 3.1.1.-
  methyl (indol-3-yl)acetate + H2O => (indol-3-yl)acetate + methanol + H(+) [RHEA:32919] PMID:18467465
  methyl (-)-jasmonate + H2O => jasmonate + methanol + H(+) [RHEA:55372] PMID:18467465
  Function: Methylesterase shown to have carboxylesterase activity, methyl indole-3-acetic acid (MeIAA) esterase activity and methyl jasmonate (MeJA) esterase activity in vitro.
  Evidence for the pathway: experimental (PMID:18467465)
Member: Methylesterase 4, gene MES4 (At2g23580), UniProt O80474, EC 3.1.1.-
  methyl salicylate + H2O => salicylate + methanol + H(+) [RHEA:33611] PMID:18467465
  Regulation: Esterase activity is down-regulated by salicylic acid (SA).
  Evidence for the pathway: experimental (PMID:18467465)
Member: Methylesterase 7, gene MES7 (At2g23560), UniProt O80472, EC 3.1.1.-
  methyl (indol-3-yl)acetate + H2O => (indol-3-yl)acetate + methanol + H(+) [RHEA:32919] PMID:18467465
  methyl salicylate + H2O => salicylate + methanol + H(+) [RHEA:33611] PMID:18467465
  Regulation: Esterase activity is down-regulated by salicylic acid (SA).
  Evidence for the pathway: experimental (PMID:18467465)
Member: Methylesterase 9, gene MES9 (At4g37150), UniProt O23171, EC 3.1.1.-
  methyl (indol-3-yl)acetate + H2O => (indol-3-yl)acetate + methanol + H(+) [RHEA:32919] PMID:18467465
  methyl (-)-jasmonate + H2O => jasmonate + methanol + H(+) [RHEA:55372] PMID:18467465
  methyl salicylate + H2O => salicylate + methanol + H(+) [RHEA:33611] PMID:18467465
  Regulation: Esterase activity is down-regulated by salicylic acid (SA).
  Evidence for the pathway: experimental (PMID:18467465)

Pathway: Plant hormone biosynthesis in Arabidopsis thaliana (Mouse-ear cress).
